BirA regulon
Streptococcus equi subsp. zooepidemicus MGCS10565, RegPrecise 3

Biological process: Biotin biosynthesis
Effector: Biotin
Regulator family: BirA
Regulator locus tag: Sez_0678
Regulog: BirA - Streptococcaceae
Regulator type: Transcription factor
Regulation mode: repressor
Size: 5 genes in 2 operons
Method: comparative genomics reconstruction; positions are relative to the first gene's start codon

Regulated operons:
- SAG0465-yhfS-yhfT. Site: AAAGTTAAC-(16)-GGTTACAAT at -32 (score 7.8). Genes: SAG0465 (Sez_1400): putative thioesterase; yhfS (Sez_1399): Putative acetyl-CoA acetyltransferase (EC 2.3.1.9); yhfT (Sez_1398): Long-chain-fatty-acid--CoA ligase (EC 6.2.1.3).
- yemC-bioY2. Site: TTAGTAACC-(16)-GTTGACAAA at -74 (score 8.1). Genes: yemC (Sez_0191): Zinc finger protein; bioY2 (Sez_0192): Substrate-specific component BioY of biotin ECF transporter.
